Hypothetical mechanisms of intracellular cholinergic signaling in the regulation of cell survival and proliferation in cancer, and neurodegeneration in Alzheimer’s disease (AD) and amyotrophic lateral sclerosis (ALS)
Comparative Analysis of Cholinergic Machinery in Carcinomas: Discovery of Membrane-Tethered ChAT as Evidence for Surface-Based ACh Synthesis in Neuroblastoma Cells. Banita Thakur, et al. Int J Mol Sci. 2025 Nov;26(21). PMC12608971, F9

Hypothetical mechanisms of intracellular cholinergic signaling in the regulation of cell survival and proliferation in cancer, and neurodegeneration in Alzheimer’s disease (AD) and amyotrophic lateral sclerosis (ALS). (1) Acetylcholine (ACh) is proposed to promote cell proliferation and/or survival through an intracellular signaling mechanism that involves monitoring mitochondrial bioenergetic function. (2) This mechanism includes the regulation of mitochondria-driven apoptosis [48], which may be differentially affected during the progression of cancer and neurodegenerative diseases such as AD and ALS. (3) In cancer, tumor cells may upregulate the expression and activity of choline acetyltransferase (ChAT), leading to elevated intracellular ACh levels. (4) This upregulation may serve as a protective mechanism against cellular damage induced by treatments such as radiotherapy or chemotherapy, by suppressing mitochondria-driven apoptosis [20,21,22,23,24,25,26,41]. This suppression may allow more time for DNA repair, thereby enhancing cell survival, promoting metastatic spread, recolonization of the tumor site, and potentially contributing to cancer relapse. (5) In contrast, in cholinergic neurodegenerative disorders such as AD and ALS, a progressive decline in ChAT expression is observed in neurons [6,7,8,9,10,15,16]. This decline may result from aging, reduced stimulation or availability of neurotrophic factors (e.g., NGF, BDNF), or the inappropriate use of anticholinergic drugs, including proton pump inhibitors (PPIs) and various receptor antagonists. (6) Additionally, metabolic and mitochondrial dysfunction may reduce the production or cytoplasmic availability of acetyl-Coenzyme A (A-CoA), a critical co-factor required in equimolar amounts for ACh synthesis by ChAT. A-CoA is primarily generated in mitochondria, where it is used for ATP production via the Krebs cycle and exported to the cytoplasm for biosynthetic processes, including ACh synthesis. A reduction in A-CoA availability may impair intracellular ACh biosynthesis, weakening the cell’s defense against mitochondria-driven apoptosis and rendering cholinergic neurons more vulnerable to degeneration and anticholinergic insults. (7) This dual-edged mechanistic hypothesis can be experimentally tested using selective ChAT inhibitors, such as PPIs [35], and warrants further investigation. The ACh–mitochondria–apoptosis axis may represent a critical pathway for understanding both selective cholinergic neurodegeneration in dementia and neuromotor disorders, and the survival strategies exploited by cancer cells
